Glycerose (cpd01458) in ModelSEED biochemistry

formula C3H6O3, charge 0, mass 90.0; SMILES O=C(CO)CO; InChIKey RXKJFZQQPQGTFL-UHFFFAOYSA-N

Synonyms: 2,3-Dihydroxypropanal; 2,3-Dihydroxypropionaldehyde; Aldotriose; Glyceraldehyde

KEGG C02154

Formed in:
- 7,8-Duhydro-D-neopterin <=> 6-hydroxymethyl dihydropterin + Glycerose (rxn33971, EC 4.1.2.25)
Consumed in:
- ATP + Glycerose <=> ADP + H+ + Glyceraldehyde3-phosphate (rxn33975, EC 2.7.1.28)